2-chloro-N(6)cyclopentyladenosine
Mus musculus, Comparative Toxicogenomics Database, MeSH C058394

2-chloro-N(6)cyclopentyladenosine results in increased expression of protein:
- Nos2 (PMID 10952960)

Interactions in context:
- 2-chloro-N(6)cyclopentyladenosine binds to and results in increased activity of ADORA1 protein (PMID 10952960, 15765150)
- 1,3-dipropyl-8-cyclopentylxanthine inhibits the reaction [2-chloro-N(6)cyclopentyladenosine results in increased expression of NOS2 protein] (PMID 10952960)

Effects on cell and tissue processes:
- 2-chloro-N(6)cyclopentyladenosine affects regulation of heart rate, in Heart (PMID 26831068)
- 2-chloro-N(6)cyclopentyladenosine affects the reaction [CACNA1D protein affects regulation of heart rate], in Heart (PMID 26831068)
- KCNJ5 protein affects the reaction [2-chloro-N(6)cyclopentyladenosine affects the reaction [CACNA1D protein affects regulation of heart rate]], in Heart (PMID 26831068)
